Organism: Synechococcus elongatus (strain ATCC 33912 / PCC 7942 / FACHB-805) (Anacystis nidulans R2)

Sub-pathway: L-valine from pyruvate
Step 2 of 4: Ketol-acid reductoisomerase (NADP(+)), gene ilvC (Synpcc7942_1552), UniProt Q31MY7, EC 1.1.1.86
  (2R)-2,3-dihydroxy-3-methylbutanoate + NADP(+) = (2S)-2-acetolactate + NADPH + H(+) [RHEA:22068]
  (2R,3R)-2,3-dihydroxy-3-methylpentanoate + NADP(+) = (S)-2-ethyl-2-hydroxy-3-oxobutanoate + NADPH + H(+) [RHEA:13493]
  Cofactors: Mg(2+)
  Function: Involved in the biosynthesis of branched-chain amino acids (BCAA). Catalyzes an alkyl-migration followed by a ketol-acid reduction of (S)-2-acetolactate (S2AL) to yield (R)-2,3-dihydroxy-isovalerate. In the isomerase reaction, S2AL is rearranged via a Mg-dependent methyl migration to produce 3-hydroxy-3-methyl-2-ketobutyrate (HMKB). In the reductase reaction, this 2-ketoacid undergoes a metal-dependent reduction by NADPH to yield (R)-2,3-dihydroxy-isovalerate.
  Evidence for the pathway: by sequence model
Step 3 of 4: Dihydroxy-acid dehydratase, gene ilvD (Synpcc7942_0626), UniProt Q31QL1, EC 4.2.1.9
  (2R)-2,3-dihydroxy-3-methylbutanoate => 3-methyl-2-oxobutanoate + H2O [RHEA:24809]
  (2R,3R)-2,3-dihydroxy-3-methylpentanoate => (S)-3-methyl-2-oxopentanoate + H2O [RHEA:27694]
  Cofactors: [2Fe-2S] cluster, Mg(2+)
  Evidence for the pathway: by sequence model

Pathway: L-valine biosynthesis (amino-acid biosynthesis) in Synechococcus elongatus (strain ATCC 33912 / PCC 7942 / FACHB-805) (Anacystis nidulans R2).
